3'-5' exoribonuclease HELZ2
KEGG ortholog K25165
Symbol: HELZ2
EC: 3.1.13.1, 5.6.2.6

Functional classification
- KEGG Orthology (KO) > Brite Hierarchies > Protein families: genetic information processing > Messenger RNA biogenesis
- KEGG Orthology (KO) > Brite Hierarchies > Protein families: signaling and cellular processes > Domain-containing proteins not elsewhere classified
- Enzymes > 3. Hydrolases > 3.1  Acting on ester bonds > 3.1.13  Exoribonucleases producing 5'-phosphomonoesters > 3.1.13.1  exoribonuclease II
- Enzymes > 5. Isomerases > 5.6  Isomerases altering macromolecular conformation > 5.6.2  Enzymes altering nucleic acid conformation > 5.6.2.6  RNA 3'-5' helicase
- Messenger RNA biogenesis > Eukaryotic type > mRNA degradation factors > 3'-5' decay > Other 3'-5' decay factors
- Domain-containing proteins not elsewhere classified > Zinc finger domain-containing proteins > Other zinc finger domain-containing proteins

Genes in model organisms
- Homo sapiens (human): HELZ2
- Mus musculus (house mouse): Helz2
- Rattus norvegicus (rat): Helz2
- Danio rerio (zebrafish): helz2a, helz2b

Cross-references
- GO: 0008859 0034458

References
- Surapureddi S et al. Identification of a transcriptionally active peroxisome proliferator-activated receptor alpha -interacting cofactor complex in rat liver and characterization of PRIC285 as a coactivator. Proc Natl Acad Sci U S A 99:11836-41 (2002) doi:10.1073/pnas.182426699
